Pathway figure: Therapeutic targeting of methionine metabolism
Paper: Methionine restriction and mimetics to ameliorate human aging and disease. Andrey A Parkhitko, et al. Trends Endocrinol Metab. 2026 Jun;37(6). PMC13263109, F1
Automatic matches of the figure's words to Homo sapiens gene names (unchecked): METAP2, MAT2A, BHMT, CBS, CTH

Caption: Methionine is obtained from various sources, such as diet and gut microbiota. Dietary methionine levels vary based on composition (e.g., higher in high-protein vs. vegan diets). An additional source of methionine is protein catabolism. Free methionine can be released either through non-specific protein degradation via autophagy or through the removal of the N-terminal methionine from newly synthesized proteins by aminopeptidase 2 (MetAP2). a) Methionine Cycle: Methionine is converted to S-adenosylmethionine (SAM) by methionine adenosyltransferase (MAT). SAM donates methyl groups to methyltransferases (MTs) and is converted to S-adenosylhomocysteine (SAH), which is processed into homocysteine by S-adenosyl-L-homocysteine hydrolase (SAHH). Homocysteine can be remethylated to methionine via methionine synthase (MS) or betaine-homocysteine methyltransferase (BHMT). b) Transsulfuration Pathway: Homocysteine is converted to cystathionine by cystathionine β-synthase (CBS) and further into cysteine by cystathionine γ-lyase (CTH). Cysteine is used for glutathione, taurine, and hydrogen sulfide (H2S) production. c) Salvage Cycle: Involves polyamine synthesis and methionine salvage through intermediates such as dcSAM, MTA, and MTOB.Methionine can be eliminated directly in food via oxidation. Synthetic biotics can be used to deliver enzymes that degrade methionine in the digestive system and prevent its entry into circulation. Bacterial enzymes such as methioninase and MetDC can degrade methionine and may be used either as recombinant proteins, genetically encoded tools, or delivered through microbiota.Instead of targeting methionine for degradation, inhibiting methionine release with MetAP2 inhibitors or blocking the methionine cycle with MAT2A inhibitors may offer alternative approaches.Figure created using BioRender
